A drug

[Properties]
  Formula: C17H18N2O6
  Exact mass: 346.1165
  Mol weight: 346.33

[Efficacy]
  Antihypertensive, Vasodilator, Calcium channel blocker

[Diseases]
  Hypertension
  Vasospastic angina
  Chronic stable angina

[Targets]
  CACNA1-L

[Pathways of the targets]
  Calcium signaling pathway (hsa04020)
  Cardiac muscle contraction (hsa04260)
  Adrenergic signaling in cardiomyocytes (hsa04261)
  Vascular smooth muscle contraction (hsa04270)

[Metabolism]
  Enzyme: CYP3A4

[Class]
  Cardiovascular agent
  DG01575  Calcium channel blocker
  DG01496  Calcium channel L type blocker
  DG03231  Antihypertensive
  DG01928  Dihydropyridine calcium channel blocker
  Metabolizing enzyme substrate
  DG01633  CYP3A/CYP3A4 substrate
  DG02913  CYP3A4 substrate

The drug described above: Nifedipine (JP18/USP/INN)
KEGG drug D00437
Also called: Adalat (TN); Afeditab CR (TN); Procardia (TN)

[Products]
  NIFEDIPINE (A-S Medication Solutions), NIFEDIPINE (A-S Medication Solutions), NIFEDIPINE (A-S Medication Solutions), NIFEDIPINE (A-S Medication Solutions), NIFEDIPINE (A-S Medication Solutions), NIFEDIPINE (A-S Medication Solutions), NIFEDIPINE (A-S Medication Solutions), NIFEDIPINE (A-S Medication Solutions), NIFEDIPINE (A-S Medication Solutions), NIFEDIPINE (Alembic Pharmaceuticals Limited), NIFEDIPINE (Alembic Pharmaceuticals), NIFEDIPINE (American Health Packaging), NIFEDIPINE (Aphena Pharma Solutions - Tennessee), NIFEDIPINE (Aphena Pharma Solutions - Tennessee), NIFEDIPINE (Aphena Pharma Solutions - Tennessee), NIFEDIPINE (Aphena Pharma Solutions - Tennessee), NIFEDIPINE (Aphena Pharma Solutions - Tennessee), NIFEDIPINE (Aphena Pharma Solutions - Tennessee), NIFEDIPINE (Ascend Laboratories), NIFEDIPINE (Aurobindo Pharma Limited), NIFEDIPINE (AvPAK), NIFEDIPINE (Bryant Ranch Prepack), NIFEDIPINE (Bryant Ranch Prepack), NIFEDIPINE (Bryant Ranch Prepack), NIFEDIPINE (Bryant Ranch Prepack), NIFEDIPINE (Bryant Ranch Prepack), NIFEDIPINE (Bryant Ranch Prepack), NIFEDIPINE (Bryant Ranch Prepack), NIFEDIPINE (Bryant Ranch Prepack), NIFEDIPINE (Bryant Ranch Prepack), NIFEDIPINE (Bryant Ranch Prepack), NIFEDIPINE (Cardinal Health 107), NIFEDIPINE (Cardinal Health 107), NIFEDIPINE (Chartwell RX), NIFEDIPINE (Chartwell RX), NIFEDIPINE (Coupler LLC), NIFEDIPINE (Coupler LLC), NIFEDIPINE (Elite Pharmaceutical Solution), NIFEDIPINE (Golden State Medical Supply), NIFEDIPINE (Golden State Medical Supply), NIFEDIPINE (Heritage Pharmaceuticals Inc. d/b/a Avet Pharmaceuticals), NIFEDIPINE (Ingenus Pharmaceuticals), NIFEDIPINE (Ingenus Pharmaceuticals), NIFEDIPINE (Lannett Company), NIFEDIPINE (Leading Pharma), NIFEDIPINE (Leading Pharma), NIFEDIPINE (Legacy Pharmaceutical Packaging), NIFEDIPINE (Legacy Pharmaceutical Packaging), NIFEDIPINE (Major Pharmaceuticals), NIFEDIPINE (Major Pharmaceuticals), NIFEDIPINE (Major Pharmaceuticals), NIFEDIPINE (NCS HealthCare of KY), NIFEDIPINE (Northwind Pharmaceuticals), NIFEDIPINE (Northwind Pharmaceuticals), NIFEDIPINE (Northwind Pharmaceuticals), NIFEDIPINE (Northwind Pharmaceuticals), NIFEDIPINE (Northwind Pharmaceuticals), NIFEDIPINE (Northwind Pharmaceuticals), NIFEDIPINE (Northwind Pharmaceuticals), NIFEDIPINE (NuCare Pharmaceuticals), NIFEDIPINE (NuCare Pharmaceuticals), NIFEDIPINE (NuCare Pharmaceuticals), NIFEDIPINE (NuCare Pharmaceuticals), NIFEDIPINE (Oceanside Pharmaceuticals), NIFEDIPINE (Oceanside Pharmaceuticals), NIFEDIPINE (Oceanside Pharmaceuticals), NIFEDIPINE (Oceanside Pharmaceuticals), NIFEDIPINE (PD-Rx Pharmaceuticals), NIFEDIPINE (PD-Rx Pharmaceuticals), NIFEDIPINE (PD-Rx Pharmaceuticals), NIFEDIPINE (PD-Rx Pharmaceuticals), NIFEDIPINE (PD-Rx Pharmaceuticals), NIFEDIPINE (PD-Rx Pharmaceuticals), NIFEDIPINE (Preferred Pharmaceuticals), NIFEDIPINE (Preferred Pharmaceuticals), NIFEDIPINE (Proficient Rx LP), NIFEDIPINE (Proficient Rx LP), NIFEDIPINE (Proficient Rx LP), NIFEDIPINE (REMEDYREPACK), NIFEDIPINE (REMEDYREPACK), NIFEDIPINE (RedPharm Drug), NIFEDIPINE (Redpharm Drug), NIFEDIPINE (ST. MARY'S MEDICAL PARK PHARMACY), NIFEDIPINE (ST. MARY'S MEDICAL PARK PHARMACY), NIFEDIPINE (TWI Pharmaceuticals), NIFEDIPINE (TWi Pharmaceuticals), NIFEDIPINE (Zydus Lifesciences Limited), NIFEDIPINE (Zydus Lifesciences Limited), NIFEDIPINE (Zydus Pharmaceuticals (USA)), NIFEDIPINE (Zydus Pharmaceuticals (USA))

[Classification]
  Anatomical Therapeutic Chemical (ATC) classification > C CARDIOVASCULAR SYSTEM > C08 CALCIUM CHANNEL BLOCKERS > C08C SELECTIVE CALCIUM CHANNEL BLOCKERS WITH MAINLY VASCULAR EFFECTS > C08CA Dihydropyridine derivatives > C08CA05 Nifedipine
  USP drug classification > Cardiovascular Agents > Calcium Channel Blocking Agents, Dihydropyridines > Nifedipine
  Therapeutic category of drugs in Japan > 2  Agents affecting individual organs > 21  Cardiovascular agents > 217  Vasodilators > 2171  Coronary dilators
  Drug groups > Cardiovascular agent > DG01575  Calcium channel blocker > DG01496  Calcium channel L type blocker
  Drug groups > Cardiovascular agent > DG03231  Antihypertensive > DG01928  Dihydropyridine calcium channel blocker
  Drug groups > Metabolizing enzyme substrate > DG01633  CYP3A/CYP3A4 substrate > DG02913  CYP3A4 substrate
  Drug classes > Cardiovascular agent > DG01928  Dihydropyridine calcium channel blocker
  Drug classes > Cardiovascular agent > DG03231  Antihypertensive
  Target-based classification of drugs > Ion channels > Voltage-gated ion channels > Calcium channels > CACNA1-L
  Drugs listed in the Japanese Pharmacopoeia > Chemicals
  Drug metabolizing enzymes and transporters [br08309.html] > Drug metabolizing enzymes

[Comment]
  Dihydropyridine derivative
  Same as: C07266
  Therapeutic category: 2171
  ATC code: C08CA05
  Product: D00437<JP/US>

[Cross-references]
  CAS: 21829-25-4
  PubChem: 7847503
  ChEBI: 7565
  PDB-CCD: C5U[PDBj]
  LigandBox: D00437
  NIKKAJI: J3.467C
